MNXR161009: Phospholipase A2 (16:0/20:4(5Z,8Z,11Z,14Z)) (phosphatidylethanolamine)

Reaction: Phosphatidylethanolamine(16:0/20:4(5Z,8Z,11Z,14Z)) + H2O = (5Z,8Z,11Z,14Z)-eicosatetraenoate + 1-hexadecanoyl-sn-glycero-3-phosphoethanolamine
Not balanced or not checked.
Compounds:
- Phosphatidylethanolamine(16:0/20:4(5Z,8Z,11Z,14Z)) (MNXM1093852; biggM:pe160204n6)
- H2O (WATER; mnx:WATER), H2O, charge 0, SMILES [H]O[H]
- (5Z,8Z,11Z,14Z)-eicosatetraenoate (MNXM1107770; chebi:32395), C20H31O2, charge -1, SMILES CCCCC/C=C\C/C=C\C/C=C\C/C=C\CCCC(=O)[O-]
- 1-hexadecanoyl-sn-glycero-3-phosphoethanolamine (MNXM32511; chebi:73004), C21H44NO7P, charge 0, SMILES CCCCCCCCCCCCCCCC(=O)OC[C@@H](O)COP(=O)([O-])OCC[NH3+]

The same reaction in each source database:
- BiGG PLA2PE_PALM_ARA_c (Phospholipase A2 (16:0/20:4(5Z,8Z,11Z,14Z)) (phosphatidylethanolamine)): H+ + Arachidonic acid + 1-Acyl-sn-glycero-3-phosphoethanolamine (n-C16:0) = H2O H2O + Phosphatidylethanolamine(16:0/20:4(5Z,8Z,11Z,14Z))
